hsa-miR-4720-5p
Homo sapiens, miRTarBase

Content: experimentally tested microRNA to target interactions; genes are those of the organism named

Weak evidence from HITS-CLIP, PMID 19536157 (4):
- BRMS1 (BRMS1 transcriptional repressor and anoikis regulator)
- CACNA2D1 (calcium voltage-gated channel auxiliary subunit alpha2delta 1)
- CDC27 (cell division cycle 27)
- TRMT5 (tRNA methyltransferase 5)

Weak evidence from HITS-CLIP, PMID 23313552 (1):
- SLC6A8 (solute carrier family 6 member 8)

Weak evidence from HITS-CLIP, PMID 23824327 (7):
- KCNJ11 (potassium inwardly rectifying channel subfamily J member 11)
- DPF2 (double PHD fingers 2)
- ZNF747 (zinc finger protein 747)
- RASSF6 (Ras association domain family member 6)
- PLEKHA2 (pleckstrin homology domain containing A2)
- PDE3A (phosphodiesterase 3A)
- ZKSCAN2 (zinc finger with KRAB and SCAN domains 2)

Weak evidence from HITS-CLIP, PMID 27418678 (2):
- MAPKAPK2 (MAPK activated protein kinase 2)
- OCIAD2 (OCIA domain containing 2)

Weak evidence from PAR-CLIP, PMID 20371350 (7):
AASDHPPT, CKAP2L, E2F3, ITGB1, PCNA, RAPGEF2, ZBTB18

Weak evidence from PAR-CLIP, PMID 21572407 (4):
- PNISR (PNN interacting serine and arginine rich protein)
- PABPC1 (poly(A) binding protein cytoplasmic 1)
- TMEM101 (transmembrane protein 101)
- ZBTB41 (zinc finger and BTB domain containing 41)

Weak evidence from PAR-CLIP, PMID 22012620 (3):
GMDS, PAFAH1B2, TNPO1

Weak evidence from PAR-CLIP, PMID 22100165 (1):
- ZNRF2 (zinc and ring finger 2)

Weak evidence from PAR-CLIP, PMID 22291592 (1):
PTCHD4

Weak evidence from PAR-CLIP, PMID 23446348 (9):
SOX4, WASL, KLHL15, UBL4A, FAM182B, GOLGA7, SLC39A10, AMD1, MRGBP

Weak evidence from PAR-CLIP, PMID 23592263 (1):
RER1

Weak evidence from PAR-CLIP, PMID 24398324 (2):
- NAPEPLD (N-acyl phosphatidylethanolamine phospholipase D)
- EBAG9 (estrogen receptor binding site associated antigen 9)

Weak evidence from PAR-CLIP, PMID 26701625 (5):
ABL1, CFL1, GINS3, SHOX2, TRPV2

Weak evidence from PAR-CLIP, PMID 27292025 (4):
RDH11, VSTM4, MPHOSPH9, RPL41
